# POLR1H (RNA polymerase I subunit H)

Organism: Homo sapiens
Source: CollecTRI2
Regulator class: other regulator or complex
Content: signed links from curated resources and from text mining of abstracts (ExTRI2); counts in brackets are statements of an increase or a decrease

Activated targets (2):
- ABCB1 (ATP binding cassette subfamily B member 1): TRRUST; PMID 16373708
- BCL2 (BCL2 apoptosis regulator): TRRUST; PMID 16373708, 16609701
